Reaction: 4-Bromobenzaldehyde + H(+) + NADPH = 4-Bromobenzyl alcohol + NADP(+)
Mass and charge balanced.
Compounds:
- 4-Bromobenzaldehyde (MNXM163679; sabiorkM:20797), C7H5BrO, charge 0, SMILES O=CC1=CC=C(Br)C=C1
- H(+) (MNXM1; mnx:PROTON), H, charge 1, SMILES [H+]
- NADPH (MNXM738702; chebi:57783), C21H26N7O17P3, charge -4, SMILES NC(=O)C1=CN([C@@H]2O[C@H](COP(=O)([O-])OP(=O)([O-])OC[C@H]3O[C@@H](N4C=NC5=C4N=CN=C5N)[C@H](OP(=O)([O-])[O-])[C@@H]3O)[C@@H](O)[C@H]2O)C=CC1
- 4-Bromobenzyl alcohol (MNXM164289; sabiorkM:25856), C7H7BrO, charge 0, SMILES OCC1=CC=C(Br)C=C1
- NADP(+) (MNXM5; chebi:58349), C21H25N7O17P3, charge -3, SMILES NC(=O)C1=CC=C[N+]([C@@H]2O[C@H](COP(=O)([O-])OP(=O)([O-])OC[C@H]3O[C@@H](N4C=NC5=C4N=CN=C5N)[C@H](OP(=O)([O-])[O-])[C@@H]3O)[C@@H](O)[C@H]2O)=C1

The same reaction in each source database:
- SABIO-RK: H+ + NADPH + 4-Bromobenzaldehyde = NADP+ + 4-Bromobenzyl alcohol

Names: aldose reductase
EC numbers: 1.1.1.21 (aldose reductase)
Source identifiers: SABIO-RK 10823
MetaNetX MNXR130075
